Relations of Homo sapiens ZFYVE21 in Comparative Toxicogenomics Database, through Pathway Commons

ZFYVE21 is affected by 2-methylcholine [PMID 21179406]; FR900359 [PMID 37730182]; N(alpha)-methyl-L-tryptophan [PMID 31054353]; benzo[a]pyrene [PMID 27901495]; benzo[e]pyrene [PMID 30157460]; copper(II) sulfate [PMID 19549813, 19789285]; cyclosporin A [PMID 25562108, 27989131]; doxorubicin [PMID 29803840]; leflunomide [PMID 28988120]; menadione [PMID 20044591]; methapyrilene [PMID 30157460]; potassium dichromate [PMID 23718831]; temozolomide [PMID 31758290]; tunicamycin [PMID 29453283]; valproic acid [PMID 29154799].